Organism: Pseudomonas aeruginosa PAO1
Location: Cell inner membrane; Peripheral membrane protein
General function: Inorganic ion transport and metabolism
Specific function: Part of the ABC transporter complex PhnCDE involved in phosphonates, phosphate esters, phosphite and phosphate import. Responsible for energy coupling to the transport system

## Reactions
Adenosine triphosphate + Water + phosphonate(Out) => ADP + Inorganic phosphate + phosphonate(In)

## Metabolites
Adenosine triphosphate; ADP; DL-O-Phosphoserine; Hydrogen ion; Inorganic phosphate; Phosphate; Water

## Gene Ontology
Component: cell part; membrane
Function: adenyl nucleotide binding; adenyl ribonucleotide binding; anion transmembrane transporter activity; ATP binding; ATPase activity; binding; catalytic activity; hydrolase activity; hydrolase activity, acting on acid anhydrides; hydrolase activity, acting on acid anhydrides, in phosphorus-containing anhydrides; ion transmembrane transporter activity; nucleoside binding; nucleoside-triphosphatase activity; nucleotide binding; organic anion transmembrane transporter activity; phosphonate transmembrane transporter activity; phosphonate transmembrane-transporting ATPase activity; purine nucleoside binding; pyrophosphatase activity; substrate-specific transmembrane transporter activity; transmembrane transporter activity; transporter activity
Process: anion transport; establishment of localization; ion transport; organic anion transport; phosphonate transport; transport

Protein: Phosphonates import ATP-binding protein PhnC (phnC, PA3384)